Organism: Homo sapiens
Source: SignaLink pathway

Members (26):
- AKT1, CHUK, IFNA13, IFNAR2, IFNB1, IKBKG, IL12A, IL1B, IRAK1, JUN, MAP2K4, MAP2K6, MAP2K7, MAP3K7, MAP3K8, MAPK1, MAPK11, MAPK12, MAPK13, PIK3CG, PIK3R1, PIK3R2, RAC1, TAB1, TAB2, TRAF6

Category: Toll-like receptor